Relations of Homo sapiens PHKA1 in PhosphoSitePlus, through Pathway Commons

PHKA1 controls phosphorylation of PYGB [PMID 2667896, 16887929, 17081983, 18707149, 19764811, 20815410 and 6 more].